Pathway: protoporphyrin-IX biosynthesis
Organism: Koribacter versatilis (strain Ellin345)

Class: Porphyrin-containing compound metabolism

Sub-pathway: 5-aminolevulinate from L-glutamyl-tRNA(Glu)
Step 1 of 2: Glutamyl-tRNA reductase 1, gene hemA1 (Acid345_0758), UniProt Q1ITN7, EC 1.2.1.70
  (S)-4-amino-5-oxopentanoate + tRNA(Glu) + NADP(+) = L-glutamyl-tRNA(Glu) + NADPH + H(+) [RHEA:12344]
  Evidence for the pathway: by sequence model
Step 1 of 2: Glutamyl-tRNA reductase 2, gene hemA2 (Acid345_2564), UniProt Q1INI5, EC 1.2.1.70
  (S)-4-amino-5-oxopentanoate + tRNA(Glu) + NADP(+) = L-glutamyl-tRNA(Glu) + NADPH + H(+) [RHEA:12344]
  Evidence for the pathway: by sequence model
Step 2 of 2: Glutamate-1-semialdehyde 2,1-aminomutase, gene hemL (Acid345_4548), UniProt Q1IHV2, EC 5.4.3.8
  (S)-4-amino-5-oxopentanoate = 5-aminolevulinate [RHEA:14265]
  Cofactors: pyridoxal 5'-phosphate
  Location: Cytoplasm
  Evidence for the pathway: by sequence model

Sub-pathway: coproporphyrinogen-III from 5-aminolevulinate
Step 2 of 4: Porphobilinogen deaminase, gene hemC (Acid345_2563), UniProt Q1INI6, EC 2.5.1.61
  4 porphobilinogen + H2O = hydroxymethylbilane + 4 NH4(+) [RHEA:13185]
  Cofactors: dipyrromethane
  Function: Tetrapolymerization of the monopyrrole PBG into the hydroxymethylbilane pre-uroporphyrinogen in several discrete steps.
  Evidence for the pathway: by sequence model
Step 4 of 4: Uroporphyrinogen decarboxylase, gene hemE (Acid345_0693), UniProt Q1ITV2, EC 4.1.1.37
  uroporphyrinogen III + 4 H(+) = coproporphyrinogen III + 4 CO2 [RHEA:19865]
  Location: Cytoplasm
  Evidence for the pathway: by sequence model
